One subsystem of RECON1, a genome-scale metabolic model of Homo sapiens: 7 reactions and 5 genes.

1. Cysteamine oxygenase, EC 1.13.11.19
   Cysteamine + O2 => 2 H+ + Hypotaurine; 2-Aminoethanesulfinic acid  (cytosol)

2. Hypotaurine oxidase
   2 H+ + 2 Hypotaurine; 2-Aminoethanesulfinic acid + O2 => 2 Taurine  (cytosol)

3. Taurine transport (sodium symport) (cytosol to peroxisome)
   Sodium [cytosol] + Taurine [cytosol] <=> Sodium [peroxisome/glyoxysome] + Taurine [peroxisome/glyoxysome]
   Genes: SLC6A6

4. Cysteine oxidase, EC 1.13.11.20
   L-Cysteine + O2 => 3-Sulfino-L-alanine + 2 H+  (cytosol)
   Genes: CDO1

5. 3-Sulfino-L-alanine carboxy-lyase, EC 4.1.1.29
   3-Sulfino-L-alanine + H+ => CO2 + Hypotaurine; 2-Aminoethanesulfinic acid  (cytosol)
   Genes: GAD2 or CSAD or GAD1 or GAD1

6. Cysteinesulfinic acid oxidase
   2 3-Sulfino-L-alanine + 2 H+ + O2 => 2 L-Cysteate  (cytosol)

7. 3-Sulfoalanine carboxy-lyase, EC 4.1.1.15, 4.1.1.29
   L-Cysteate + H+ => CO2 + Taurine  (cytosol)
   Genes: GAD1 or GAD1 or GAD2 or CSAD

Genes: GAD2, CSAD, GAD1, CDO1, SLC6A6

Subsystem: Taurine and hypotaurine metabolism